Relations of Homo sapiens C1orf131 in Comparative Toxicogenomics Database, through Pathway Commons

C1orf131 is affected by FR900359 [PMID 37730182]; ribonucleotide.